CARD8: innate immunity interactions
Curated in InnateDB. Organism: Homo sapiens.

- CARD6 physically interacts with CARD8 (physical interaction). anti tag coimmunoprecipitation, kidney cell line, PMID 12775719
- CARD8 interacts with CASP1 (physical association). two hybrid, PMID 19337385; anti tag coimmunoprecipitation, monocyte, peripheral blood, PMID 11821383; anti tag coimmunoprecipitation, epithelial cell, embryonic kidney cell line, PMID 15030775
- CARD8 interacts with CASP1 (physical association; CARD8 dna). two hybrid, PMID 19337385; anti tag coimmunoprecipitation, monocyte, peripheral blood, PMID 11821383; anti tag coimmunoprecipitation, epithelial cell, embryonic kidney cell line, PMID 15030775
- CARD8 interacts with ELAVL1 (physical association; CARD8 rna). anti bait coimmunoprecipitation, epithelial cell, cervical cancer cell line, PMID 19322201
- CARD8 interacts with NLRP2 (physical association). anti tag coimmunoprecipitation, epithelial cell, embryonic kidney cell line, PMID 15030775
- CARD8 interacts with NLRP3 (physical association). anti tag coimmunoprecipitation, epithelial cell, embryonic kidney cell line, PMID 15030775
- CARD8 physically associates with CARD8 (physical association; CARD8 dna, CARD8 dna). two hybrid, PMID 19337385; anti tag coimmunoprecipitation, kidney cell line, PMID 11408476; coimmunoprecipitation, PMID 12067710; two hybrid, PMID 12067710
- CARD8 physically interacts with CARD16 (physical interaction; CARD8 dna). anti tag coimmunoprecipitation, kidney cell line, PMID 11821383
- CARD8 physically interacts with NLRP2 (physical interaction). anti tag coimmunoprecipitation, embryonic kidney cell line, PMID 15030775
- CARD8 physically interacts with NLRP3 (physical interaction). anti tag coimmunoprecipitation, embryonic kidney cell line, PMID 15030775
- Complex of 4 interactors (physical association). anti bait coimmunoprecipitation, monocyte, peripheral blood, PMID 15030775
- Complex of 4 interactors (physical association). anti tag coimmunoprecipitation, kidney cell line, PMID 19465923
- Complex of 4 interactors (physical association). anti tag coimmunoprecipitation, monocyte, peripheral blood, PMID 15030775
- Complex of 4 interactors (physical association). coimmunoprecipitation, monocyte, peripheral blood, PMID 15030775
- NOD2 interacts with CARD8 (physical association). anti tag coimmunoprecipitation, epithelial cell, kidney, PMID 20385562
- RELA interacts with CARD8 (transcriptional regulation; CARD8 dna). electrophoretic mobility shift assay, epithelial cell, breast adenocarcinoma cell line, PMID 17878386